Otud1, Sec23b mouse PMID:37639212
GO-CAM causal activity model. Organism: Mus musculus.
Gene products: Otud1, Sec23b

Steps, upstream to downstream:
1. activity of Otud1 [mutant phenotype: PMID 37639212]
   is causally upstream of or within step 2 (establishment of cell polarity) [mutant phenotype: PMID 37639212]

2. establishment of cell polarity
   occurs in: neutrophil [PMID 37639212]

3. activity of Otud1 [mutant phenotype: PMID 37639212]
   is causally upstream of or within step 4 (immune response) [mutant phenotype: PMID 37639212]

4. immune response
   occurs in: neutrophil [PMID 37639212]

5. activity of Otud1 [mutant phenotype: PMID 37639212]
   is causally upstream of or within bone development [mutant phenotype: PMID 37639212]

6. activity of Otud1 [mutant phenotype: PMID 37639212]
   is causally upstream of or within response to brefeldin A [mutant phenotype: PMID 37639212]

7. protein binding, enabled by Otud1 [physical interaction: PMID 37639212]

8. protein binding, enabled by Sec23b [physical interaction: PMID 37639212]